MNXR197191: RXN-9820.c

Reaction: 2 indolin-3-one (MNXM1368772) + O2 (MNXM735438) = indigo (MNXM18650) + 2 H2O (WATER)
Mass and charge balanced.
Compounds:
- indolin-3-one (MNXM1368772; chebi:51628), C8H7NO, charge 0, SMILES O=C1CNC2=C1C=CC=C2
- O2 (MNXM735438; chebi:15379), O2, charge 0, SMILES O=O
- indigo (MNXM18650; metacycM:CPD-10525), C16H10N2O2, charge 0, SMILES O=C1C2=C(C=CC=C2)N/C1=C1/NC2=C(C=CC=C2)C1=O
- H2O (WATER; mnx:WATER), H2O, charge 0, SMILES [H]O[H]

The same reaction in each source database:
- ModelSEED rxn25859 (RXN-9820.c): O2 + 2 Indoxyl = 2 H2O + cystoceva
